Organism: Comamonadaceae
Source: RegPrecise 3
Regulator type: Transcription factor
Regulation mode: repressor
Genomes: Acidovorax sp. JS42 (3 genes); Polaromonas sp. JS666 (1 genes); Rhodoferax ferrireducens DSM 15236 (3 genes); Polaromonas naphthalenivorans CJ2 (7 genes); Acidovorax avenae subsp. citrulli AAC00-1 (3 genes)
Most common sites: GATGAATATTTTATTCATT, TATTCATGTAAAATGAATC, AATGAATAAAATATTCATC, GGTGCATCTCAAATACACC, GATGCATCTTATATCTATT, AGTACATTTTATATGCATC

Regulated gene orthologs, most conserved first:
- nsrR (Nitrite-sensitive transcriptional repressor NsrR): 4 of 5 genomes (Ajs_3163, Rfer_1883, Pnap_1327, Aave_1572)
- nnrS (NnrS protein involved in response to NO): 3 of 5 genomes (Ajs_2847, Rfer_1884, Pnap_3970)
- PF01152 (Truncated hemoglobin): 3 of 5 genomes (Rfer_4128, Pnap_1025, Aave_1570)
- dnrN (Nitric oxide-dependent regulator DnrN or NorA): 2 of 5 genomes (Ajs_3164, Aave_1571)
- PF10006 (hypothetical protein): 2 of 5 genomes (Bpro_4720, Pnap_3969)
- nirK (nitrite reductase, copper-containing): 1 of 5 genomes (Pnap_1326)
- norB (Nitric-oxide reductase (EC 1.7.99.7), quinol-dependent): 1 of 5 genomes (Pnap_1328)

Regulog: NsrR - Comamonadaceae
Biological process: Nitrosative stress response
Effector: Nitric oxide
Regulator family: Rrf2
